Pathway: L-lysine biosynthesis via DAP pathway
Organism: Pelagibacter ubique (strain HTCC1062)

Class: Amino-acid biosynthesis

Sub-pathway: (S)-tetrahydrodipicolinate from L-aspartate
Step 3 of 4: 4-hydroxy-tetrahydrodipicolinate synthase, gene dapA (SAR11_1062), UniProt Q4FLS1, EC 4.3.3.7
  L-aspartate 4-semialdehyde + pyruvate = (2S,4S)-4-hydroxy-2,3,4,5-tetrahydrodipicolinate + H2O + H(+) [RHEA:34171]
  Location: Cytoplasm
  Evidence for the pathway: by sequence model
Step 4 of 4: 4-hydroxy-tetrahydrodipicolinate reductase, gene dapB (SAR11_0366), UniProt Q4FNQ1, EC 1.17.1.8
  (S)-2,3,4,5-tetrahydrodipicolinate + NAD(+) + H2O = (2S,4S)-4-hydroxy-2,3,4,5-tetrahydrodipicolinate + NADH + H(+) [RHEA:35323]
  (S)-2,3,4,5-tetrahydrodipicolinate + NADP(+) + H2O = (2S,4S)-4-hydroxy-2,3,4,5-tetrahydrodipicolinate + NADPH + H(+) [RHEA:35331]
  Location: Cytoplasm
  Function: Catalyzes the conversion of 4-hydroxy-tetrahydrodipicolinate (HTPA) to tetrahydrodipicolinate.
  Evidence for the pathway: by sequence model

Sub-pathway: LL-2,6-diaminopimelate from (S)-tetrahydrodipicolinate (succinylase route)
Step 1 of 3: 2,3,4,5-tetrahydropyridine-2,6-dicarboxylate N-succinyltransferase, gene dapD (SAR11_0463), UniProt Q4FNF4, EC 2.3.1.117
  (S)-2,3,4,5-tetrahydrodipicolinate + succinyl-CoA + H2O = (S)-2-succinylamino-6-oxoheptanedioate + CoA [RHEA:17325]
  Location: Cytoplasm
  Evidence for the pathway: by sequence model
Step 3 of 3: Succinyl-diaminopimelate desuccinylase, gene dapE (SAR11_0462), UniProt Q4FNF5, EC 3.5.1.18
  N-succinyl-(2S,6S)-2,6-diaminopimelate + H2O = (2S,6S)-2,6-diaminopimelate + succinate [RHEA:22608]
  Cofactors: Zn(2+), Co(2+)
  Evidence for the pathway: by sequence model

Sub-pathway: DL-2,6-diaminopimelate from LL-2,6-diaminopimelate
Step 1 of 1: Diaminopimelate epimerase, gene dapF (SAR11_0257), UniProt Q4FP10, EC 5.1.1.7
  (2S,6S)-2,6-diaminopimelate = meso-2,6-diaminopimelate [RHEA:15393]
  Location: Cytoplasm
  Function: Catalyzes the stereoinversion of LL-2,6-diaminopimelate (L,L-DAP) to meso-diaminopimelate (meso-DAP), a precursor of L-lysine and an essential component of the bacterial peptidoglycan.
  Evidence for the pathway: by sequence model
